Text mining of the figure suggests these Homo sapiens genes: EIF4E, SCPEP1, PUM2

Caption: The local translation of Pum2 and eIF4E balance protein synthesis and regulate dendrite and spine morphogenesis. At low activity, Pum2 represses the translation of eIF4E, thus keeping protein synthesis rates low and limiting morphogenesis and synapse formation. High neural activity induces the transcription of miR-134; this leads to repression of Pum2 translation, increased translation of eIF4E, and dendrite morphogenesis. During development, this pathway likely maintains a basal level of activation that is a by increases and decreases in synapse activity.
Paper: Making and breaking synapses through local mRNA regulation. Sharon A. Swanger, et al. Curr Opin Genet Dev. ;21(4):414-421. PMC3149745, F1
Pathway figure: Making and breaking synapses through local mRNA regulation
